Anhydrotetracycline (cpd01820) in ModelSEED biochemistry

formula C22H22N2O7, charge 0, mass 426.0; SMILES Cc1c2c(c(O)c3c(O)cccc13)C(=O)[C@]1(O)C(=O)C(C(N)=O)=C([O-])[C@@H]([NH+](C)C)[C@@H]1C2; InChIKey CXCVEERYMJZMMM-DOCRCCHOSA-N

Synonyms: (1S,4aS,12aS)-3-carbamoyl-1-(dimethylammonio)-4a,6,7-trihydroxy-11-methyl-4,5-dioxo-1,4,4a,5,12,12a-hexahydrotetracen-2-olate; (4S,4aS,12aS)-4-(dimethylamino)-3,10,11,12a-tetrahydroxy-6-methyl-1,12-dioxo-1,4,4a,5,12,12a-hexahydrotetracene-2-carboxamide; anhydrooxytetracycline

KEGG C02811; MetaCyc ANHYDROTETRACYCLINE; ChEBI 58032

Formed in:
- 4-Dedimethylamino-4-oxo-anhydrotetracycline + 2 Activated methyl group + Amino group donor <=> Anhydrotetracycline (rxn06915)
- 2 S-Adenosyl-L-methionine + 4-Dedimethyl-6-dehydro-anhydrotetracycline <=> 2 S-Adenosyl-homocysteine + 2 H+ + Anhydrotetracycline (rxn16053, EC 2.1.1.-)
- S-Adenosyl-L-methionine + (4S,4aS,12aS)-3,10,11,12a-tetrahydroxy-6-methyl-4-(methylamino)-1,12-dioxo-4a,5-dihydro-4H-tetracene-2-carboxamide <=> S-Adenosyl-homocysteine + H+ + Anhydrotetracycline (rxn48008)
Consumed in:
- NADPH + O2 + H+ + Anhydrotetracycline => H2O + NADP + 12-Dehydrotetracycline (rxn02851, EC 1.14.13.38)